MNXR163457: phenylacetonitrile,[reduced NADPH---hemoprotein reductase]:oxygen oxidoreductase [(R)-mandelonitrile-forming]

Reaction: (R)-mandelonitrile (MNXM1106179) + [Oxidized NADPH---hemoprotein reductase] (MNXM729103) + H2O (WATER) = phenylacetonitrile (MNXM2709) + [Reduced NADPH---hemoprotein reductase] (MNXM728239) + O2 (MNXM735438)
Not balanced or not checked.
EC numbers: 1.14.14.44 (phenylacetaldehyde oxime monooxygenase); 1.14.14.77 (phenylacetonitrile alpha-monooxygenase)

The same reaction in each source database:
- KEGG R11733 (phenylacetonitrile,[reduced NADPH---hemoprotein reductase]:oxygen oxidoreductase [(R)-mandelonitrile-forming]): Phenylacetonitrile + [Reduced NADPH---hemoprotein reductase] + Oxygen <=> Mandelonitrile + [Oxidized NADPH---hemoprotein reductase] + H2O
